Protein lipoylation via endogenous pathway in Bos taurus (Bovine)

Class: Protein modification

Sub-pathway: protein N(6)-(lipoyl)lysine from octanoyl-[acyl-carrier-protein]
Step 2 of 2: Lipoyl synthase, mitochondrial, gene LIAS, UniProt Q5BIP7, EC 2.8.1.8
  [[Fe-S] cluster scaffold protein carrying a second [4Fe-4S](2+) cluster] + N(6)-octanoyl-L-lysyl-[protein] + 2 oxidized [2Fe-2S]-[ferredoxin] + 2 S-adenosyl-L-methionine + 4 H(+) = [[Fe-S] cluster scaffold protein] + N(6)-[(R)-dihydrolipoyl]-L-lysyl-[protein] + 4 Fe(3+) + 2 hydrogen sulfide + 2 5'-deoxyadenosine + 2 L-methionine + 2 reduced [2Fe-2S]-[ferredoxin] [RHEA:16585]
  Cofactors: [4Fe-4S] cluster
  Location: Mitochondrion
  Function: Catalyzes the radical-mediated insertion of two sulfur atoms into the C-6 and C-8 positions of the octanoyl moiety bound to the lipoyl domains of lipoate-dependent enzymes, thereby converting the octanoylated domains into lipoylated derivatives.
  Evidence for the pathway: by sequence model
